Protoheme biosynthesis in Aliivibrio salmonicida (strain LFI1238) (Vibrio salmonicida (strain LFI1238))

Class: Porphyrin-containing compound metabolism

Sub-pathway: protoheme from protoporphyrin-IX
Step 1 of 1: Ferrochelatase, gene hemH (VSAL_I0816), UniProt B6EHK1, EC 4.98.1.1
  heme b + 2 H(+) = protoporphyrin IX + Fe(2+) [RHEA:22584]
  Location: Cytoplasm
  Function: Catalyzes the ferrous insertion into protoporphyrin IX.
  Evidence for the pathway: by sequence model
